MNXR203942: reaction in the MetaNetX namespace

Reaction: (R)-3-Hydroxyhexanoyl-[acyl-carrier protein] (MNXM1563591) = trans-Hex-2-enoyl-[acyl-carrier protein] (MNXM1564107) + H2O (WATER)
Not balanced or not checked.
Compounds:
- (R)-3-Hydroxyhexanoyl-[acyl-carrier protein] (MNXM1563591; vmhM:3hhexACP), C17H31N2O9PS*, charge -1, SMILES [*]OP(=O)([O-])OCC(C)(C)C(O)C(=O)NCCC(=O)NCCSC(=O)CC(O)CCC
- trans-Hex-2-enoyl-[acyl-carrier protein] (MNXM1564107; vmhM:thex2eACP), C17H29N2O8PS*, charge -1, SMILES [*]OP(=O)([O-])OCC(C)(C)C(O)C(=O)NCCC(=O)NCCSC(=O)/C=C/CCC
- H2O (WATER; mnx:WATER), H2O, charge 0, SMILES [H]O[H]

The same reaction in each source database:
- VMH 3HAD60: (R)-3-Hydroxyhexanoyl-[acyl-carrier protein] => Water + trans-Hex-2-enoyl-[acyl-carrier protein]
